Transcriptional Profiling in Rat Hair Follicles following Simulated Blast Insult: A New Diagnostic Tool for Traumatic Brain Injury
Transcriptional Profiling in Rat Hair Follicles following Simulated Blast Insult: A New Diagnostic Tool for Traumatic Brain Injury. Jing Zhang, et al. PLoS One. 2014;9(8):e104518. PMC4138085, Figure 2

Red indicates that the gene is increased and green indicates that the gene is decreased in mRNA levels. (A) Factors involved in TLR/MAPK pathway; (B) factors involved in JAK/STAT pathway pathways for GH, prolactin, and interleukin signaling.

Possible Homo sapiens genes, matched automatically to the figure's text: MYD88, IRAK4, TIRAP, IRAK1, TRAF6, MAP3K7, MAP2K3, MAP2K4, MAP2K6, MAPK9, MAPK14, MAPK10, MAPK8, FOS, JUN, GH2, TGFB3, TNFSF13, LTB, LTA, IFNG, IL12B, CSH1, GNAQ, DAXX, IKBKE, TBK1, TICAM1, NFKBIA, TYK2, JAK1, JAK3, MAPK1
